TRPC5 (transient receptor potential cation channel, subfamily C, member 5)
Signalling relations curated in SPIKE. Organism: Homo sapiens.

- Interacts with: MX1 (Y2H) [PMID 15757897, 17145710]